arginine vasopressin
KEGG ortholog K05242
Symbol: AVP

Pathways
Phospholipase D signaling pathway (map04072)
Neuroactive ligand-receptor interaction (map04080)
Hormone signaling (map04081)
Vascular smooth muscle contraction (map04270)
map04900 (map04900)
Vasopressin-regulated water reabsorption (map04962)

Diseases
Neurohypophyseal diabetes insipidus (H00253)

Functional classification
KEGG Orthology (KO) > Brite Hierarchies > Protein families: signaling and cellular processes > Cytokines and neuropeptides
Cytokines and neuropeptides > Neuropeptides > GPCR binding

Genes in model organisms
Homo sapiens (human): AVP
Mus musculus (house mouse): Avp
Rattus norvegicus (rat): Avp
Danio rerio (zebrafish): avp

References
Mastropaolo M et al. Arginine vasopressin, via activation of post-junctional V1 receptors, induces contractile effects in mouse distal colon. Regul Pept 187:29-34 (2013) doi:10.1016/j.regpep.2013.10.005
